RHEA:77919: a 5'-end 2'-deoxyribose-2'-deoxyribonucleotide-DNA + H2O = a 5'-end 5'-phospho-2'-deoxyribonucleoside-DNA + 2-deoxy-D-ribose 5-phosphate + H(+)

Participants:
- a 5'-end 2'-deoxyribose-2'-deoxyribonucleotide-DNA: GENERIC:18657; reactive part a 5'-end 2'-deoxyribose-deoxyribonucleotide residue (CHEBI:195194)
- H2O [water]: CHEBI:15377; formula H2O, charge 0; SMILES O
- a 5'-end 5'-phospho-2'-deoxyribonucleoside-DNA: GENERIC:13180; reactive part 5'-phosphate 2'-deoxynucleoside residue (CHEBI:136412)
- 2-deoxy-D-ribose 5-phosphate [2-deoxy-D-ribofuranose 5-phosphate(2−)]: CHEBI:62877; formula C5H9O7P, charge -2; SMILES O=P([O-])([O-])OC[C@H]1OC(O)C[C@@H]1O
- H(+) [hydron]: CHEBI:15378; formula H, charge 1; SMILES [H+]
Reaction SMILES (left to right): *O[C@H]1C[C@H](*)O[C@@H]1COP(=O)([O-])O[C@H]1C[C@H](O)O[C@@H]1COP(=O)([O-])[O-].[H]O[H]>>*O[C@H]1C[C@H](*)O[C@@H]1COP(=O)([O-])[O-].O=P([O-])([O-])OC[C@H]1OC(O)C[C@@H]1O.[H+]
Status: approved, chemically balanced.

Literature: PMID:2850170, PMID:7512263, PMID:10677682
